EC 3.5.1.109: sphingomyelin deacylase

Other names: glucosylceramide sphingomyelin deacylase; SM deacylase; SMGCer deacylase; SM glucosylceramide GCer deacylase; sphingomyelin glucosylceramide deacylase
Class: Hydrolases (EC 3.-.-.-) > Acting on carbon-nitrogen bonds, other than peptide bonds (EC 3.5.-.-) > In linear amides (EC 3.5.1.-)
Reaction catalysed:
- a sphingomyelin + H2O = sphing-4-enine-phosphocholine + a carboxylate
- a beta-D-glucosyl-(1<->1')-N-acylsphing-4-enine + H2O = beta-D-glucosyl-(1<->1)-sphing-4-enine + a fatty acid
Rhea reactions: a sphingomyelin + H2O = sphing-4-enine-phosphocholine + a carboxylate (RHEA:30911); a beta-D-glucosyl-(1<->1')-N-acylsphing-4-enine + H2O = beta-D-glucosyl-(1<->1)-sphing-4-enine + a fatty acid (RHEA:30915)
Comments:
- The enzyme is involved in the sphingolipid metabolism in the epidermis.
Pathways recorded on its proteins:
- Lipid metabolism; sphingolipid metabolism (1)

Swiss-Prot proteins (1 in 1 organisms):
- Homo sapiens (Human): ASAH1 (Q13510)
